PLEKHG4B: pathway-derived functional interactions
Reactome functional interaction network. Organism: Homo sapiens.

- PLEKHG4B acts on [catalysis] CDC42.